RPA1-RPA2-RPA3-XPA complex
Homo sapiens, CORUM

XPA plays an important role in the DNA damage recognition during human nucleotide excision repair.

Functions: nucleotide-excision repair
Cell line: In vitro
Purification: molecular sieving
Reference: PMID 12390028

Subunits (4):
- RPA1 (replication protein A1): Replication protein A 70 kDa DNA-binding subunit
- RPA2 (replication protein A2): Replication protein A 32 kDa subunit
- RPA3 (replication protein A3): Replication protein A 14 kDa subunit
- XPA (XPA, DNA damage recognition and repair factor): DNA repair protein complementing XP-A cells
